Biocompatibility pathways and mechanisms for bioactive materials: The bioactivity zone
Biocompatibility pathways and mechanisms for bioactive materials: The bioactivity zone. David F. Williams. Bioact Mater. 2022 Apr;10:306-322. PMC8636667, F1

Proposed mechanism of inhibited RANKL-induced osteoclastogenic differentiation of Sr-SBG through blocking NF-κB signaling pathway and p38 signaling pathway which would result in decreased translocation of NFATc1 and eventually inhibit osteoclastogenesis. Reproduced from Huang et al., [] Regen. Biomater. 7 (2020) 303–311, with permission.

Possible Homo sapiens genes, matched automatically to the figure's text: TRAF6, NFATC1, SI
